# 2 (1R,6S)-6-Amino-5-oxocyclohex-2-ene-1-carboxylate <=> (1R,5aS,6R)-4a-Hydroxy-1,4,4a,5,5a,6,9,10a-octahydrophenazine-1,6-dicarboxylate + H2O
KEGG reaction R11568

Equation
2 (1R,6S)-6-Amino-5-oxocyclohex-2-ene-1-carboxylate <=> (1R,5aS,6R)-4a-Hydroxy-1,4,4a,5,5a,6,9,10a-octahydrophenazine-1,6-dicarboxylate + H2O

Compounds
  H2O (C00001, H2O)
  (1R,6S)-6-Amino-5-oxocyclohex-2-ene-1-carboxylate (C19831, C7H9NO3)
  (1R,5aS,6R)-4a-Hydroxy-1,4,4a,5,5a,6,9,10a-octahydrophenazine-1,6-dicarboxylate (C21473, C14H16N2O5)

Substrate-product pairs
  (1R,6S)-6-Amino-5-oxocyclohex-2-ene-1-carboxylate / (1R,5aS,6R)-4a-Hydroxy-1,4,4a,5,5a,6,9,10a-octahydrophenazine-1,6-dicarboxylate (RC03473)
  (1R,6S)-6-Amino-5-oxocyclohex-2-ene-1-carboxylate / (1R,5aS,6R)-4a-Hydroxy-1,4,4a,5,5a,6,9,10a-octahydrophenazine-1,6-dicarboxylate (RC03474)

Pathways
  Phenazine biosynthesis (map00405)
  Metabolic pathways (map01100)
  Biosynthesis of secondary metabolites (map01110)

Modules
  Pyocyanine biosynthesis, chorismate => pyocyanine (M00835)

Orthologs
  phenazine biosynthesis protein (phzA_B, K20260)
